Regulon: NtrC regulon
Organism: Shewanella sp W3-18-1
Source: RegPrecise 3
Regulator type: Transcription factor
Regulation mode: activator
Size: 6 genes in 4 operons
Method: comparative genomics reconstruction; positions are relative to the first gene's start codon
Biological process: Nitrogen assimilation
Effector: Phosphorylated NtrB, signal histidine kinase
Regulator family: Fis
Regulator locus tag: Sputw3181_0221
Regulog: NtrC - Shewanellaceae

Regulated operons:
- glnA. Site: CGCACCATTATAGTGCA at -184 (score 5.6). Genes: glnA (Sputw3181_0266): glutamine synthetase, type I.
- ntrB-ntrC. Sites: TGCACCAAATCGGTGCA at -52 (score 6); TGCATCATGTTGATGCA at -39 (score 5). Genes: ntrB (Sputw3181_0222): nitrogen regulation protein; ntrC (Sputw3181_0221): nitrogen regulation protein NR(I).
- glnB-amtB. Site: TGCACAAATGTGGTGCA at -143 (score 5.5). Genes: glnB (Sputw3181_0700): nitrogen regulatory protein P-II 1; amtB (Sputw3181_0701): ammonium transporter.
- glnK2. Sites: TGCACCGAAATAATGCA at -109 (score 5); TGCACCTATATGGAGCA at -96 (score 5.4). Genes: glnK2 (Sputw3181_3358): nitrogen regulatory protein P-II.
